Reactions of EC class 1.21.98 outside named pathways (BKMS-react)

- anaerobic magnesium-protoporphyrin IX monomethyl ester cyclase (EC 1.21.98.3): magnesium-protoporphyrin IX 13-monomethyl ester + 3 S-adenosyl-L-methionine + H2O = 3,8-divinyl protochlorophyllide a + 3 5'-deoxyadenosine + 3 L-methionine
   note: natural substrates
   ids: MetaCyc RXN-13852; BRENDA BR51844
- dichlorochromopyrrolate synthase (EC 1.21.98.2): 4 2-imino-3-(7-chloroindol-3-yl)propanoate + O2 = 2 dichlorochromopyrrolate + 2 NH3 + 2 H2O
   note: natural substrates
   ids: BRENDA BS402313
- anaerobic magnesium-protoporphyrin IX monomethyl ester cyclase (EC 1.21.98.3): Magnesium protoporphyrin monomethyl ester + 3 S-Adenosyl-L-methionine + H2O <=> Divinylprotochlorophyllide + 3 5'-Deoxyadenosine + 3 H2O
   note: natural substrates
   ids: 
- dichlorochromopyrrolate synthase (EC 1.21.98.2): 7-chloroindole-3-pyruvic acid + 7-chlorotryptophan + O2 = 11,11'-dichlorochromopyrrolic acid + NH3 + H2O
   note: natural substrates
   ids: BRENDA BS421825
- dichlorochromopyrrolate synthase (EC 1.21.98.2): 2 3-(7-chloroindol-3-yl)-2-iminopropanoate + H2O2 = dichlorochromopyrrolate + NH3 + 2 H2O
   note: natural substrates
   ids: BRENDA BR49140
- PqqA peptide cyclase (EC 1.21.98.4): a PqqA peptide + S-adenosyl-L-methionine = a PqqA peptide with linked Glu-Tyr residues + 5'-deoxyadenosine + L-methionine
   note: natural substrates, generic
   ids: BRENDA BR52480